Pathway figure: The molecular mechanism of BAP1 mutations affecting the tumor immune microenvironment in UM
Paper: BAP1 mutations inhibit the NF-κB signaling pathway to induce an immunosuppressive microenvironment in uveal melanoma. Chao Zhang, et al. Mol Med. 2023;29(4):126. PMC10503157, F10
Candidate Homo sapiens genes, from OCR of the figure and alias matching: BAP1, RNF2, MAGI1, NFKB1, IL1A, IL1B, CCL2, CXCL10

Caption: Schematic illustration of the molecular mechanism of BAP1 mutations affecting the tumor immune microenvironment in UM. BAP1 mutations may repress the NF-κB signaling pathway, repressing the cytokine secretion and antigen-presenting abilities of macrophages, which induces the immunosuppressive microenvironment, augments the malignant phenotypes of UM cells and ultimately promotes the growth and metastasis of UM.
